Text mining of the figure suggests these Homo sapiens genes: TLR5, TLR4, TLR9, TLR8, TLR7, MAL, TLR3, MYD88, IRAK2, TRAF6, TRAF3, TAB1, IRF5, TAB2, TBK1, PDCD4, IRF7, IRF3, IL6

Caption: Schematic presentation of select miRNAs that regulate toll-like receptor signaling pathways. During innate immune response, toll-like receptors (TLRs) are activated by various pathogens and initiate signaling transduction to induce the production of type I interferons (IFNs) and other inflammatory cytokines. miRNAs exert pronounced control of the pathway activation at multiple levels to ensure the generation of proper immune response. The miRNAs preferentially target the common signaling components and transcription factors, but also directly act on receptors and cytokine mRNAs. In most cases, decreases in the concentrations of miRNA target proteins achieve effective negative regulation and therefore avoid detrimental immune activation. However, if the target protein itself is a negative regulator (IL-1 receptor-associated kinase (IRAK)-M, suppressor of cytokine signaling-1 (SOCS1), SH2 domain-containing inositol phosphatase-1 (SHIP1)), miRNA-mediated regulation will facilitate TLR signaling and the production of inflammatory cytokines. ERK, extracellular signal-regulated kinase; IFR, interferon regulatory factor; IKK, I-kappa-B kinase; MAL, MyD88 adapter-like; MAPK, mitogen-activated protein kinase; TAB, TAK1-binding protein; TAK, transforming growth factor-beta activated kinase; TBK, TANK-binding kinase; TRAM, TRIF-related adapter molecule; TRAF, TNF receptor-associated factor; TRIF, TIR domain containing adaptor inducing IFNβ.
Paper: microRNA-mediated regulation of innate immune response in rheumatic diseases. Xiaobing Luo, et al. Arthritis Res Ther. 2013;15(2):210-210. PMC3672773, F1
Pathway figure: Schematic presentation of select miRNAs that regulate toll-like receptor signaling pathways
